Coenzyme A biosynthesis in Clostridium acetobutylicum (strain ATCC 824 / DSM 792 / JCM 1419 / IAM 19013 / LMG 5710 / NBRC 13948 / NRRL B-527 / VKM B-1787 / 2291 / W)

Class: Cofactor biosynthesis

Sub-pathway: CoA from (R)-pantothenate
Step 1 of 5: Type III pantothenate kinase, gene coaX (CA_C3200), UniProt Q97EB4, EC 2.7.1.33
  (R)-pantothenate + ATP = (R)-4'-phosphopantothenate + ADP + H(+) [RHEA:16373]
  Cofactors: NH4(+), K(+)
  Location: Cytoplasm
  Evidence for the pathway: by sequence model
Step 4 of 5: Phosphopantetheine adenylyltransferase, gene coaD (CA_C1738), UniProt Q97IB2, EC 2.7.7.3
  (R)-4'-phosphopantetheine + ATP + H(+) = 3'-dephospho-CoA + diphosphate [RHEA:19801]
  Cofactors: Mg(2+)
  Location: Cytoplasm
  Evidence for the pathway: by sequence model
Step 5 of 5: Dephospho-CoA kinase, gene coaE (CA_C1099), UniProt Q97K22, EC 2.7.1.24
  3'-dephospho-CoA + ATP = ADP + CoA + H(+) [RHEA:18245]
  Location: Cytoplasm
  Function: Catalyzes the phosphorylation of the 3'-hydroxyl group of dephosphocoenzyme A to form coenzyme A.
  Evidence for the pathway: by sequence model
